# HpdR regulon

Organism: Herpetosiphon aurantiacus ATCC 23779
Source: RegPrecise 3
Regulator type: Transcription factor
Regulation mode: repressor
Size: 2 genes in 1 operons
Method: comparative genomics reconstruction; positions are relative to the first gene's start codon

Regulated operons:
Operon hpdR-hpd
  Site: CACCACTAGGCAGTGGTG at -24 (score 6.2)
  hpdR (Haur_2763): Predicted transcriptional regulator of tyrosine catabolism, TrmB family
  hpd (Haur_2764): 4-hydroxyphenylpyruvate dioxygenase (EC 1.13.11.27)

Biological process: Tyrosine degradation
Regulator family: TrmB
Regulator locus tag: Haur_2763
Regulog: HpdR - Chloroflexia
